RB 6145
Homo sapiens, Comparative Toxicogenomics Database, MeSH C067834

Effects on cell and tissue processes:
- RB 6145 results in increased apoptotic process, in Sympathetic Nervous System, Neural Crest, Cell Line, Tumor (PMID 12560110)
